Possible Homo sapiens genes, matched automatically to the figure's text: DNAJC5G, IGFBP2, IGF1R, MAP2K1, MAP2K2, GRIN3A, GRIN3B, GRIN1, GRIN2A, GRIN2B, GRIN2C, GRIN2D, DLG4, SPAAR, VEGFD, PGF, VEGFA, VEGFB, VEGFC

Caption: The probable mechanisms of action of IGFBP-2 in the CNS. (A) IGFBP-2 may directly bind with putative IGFBP-2 receptors on the neural membrane and may initiate transcription. (B) IGFBP-2 may bind with IGF-IR via the HBD domain and may initiate downstream signaling via the ERK1/2-MAPK pathway. (C) After binding with IGF-IR via the HBD domain, IGFBP-2 may transfer the signal to AMPAR, GABAR, or NMDAR to modulate neurotransmission for short term synaptic plasticity. (D) IGFBP-2 binds with integrin receptors via the RDG-domain and initiates malignancy. (E) IGFBP-2 may directly cross the cell membrane via nuclear localization signaling and initiate transcription.
Paper: IGFBP-2 Signaling in the Brain: From Brain Development to Higher Order Brain Functions. Shumsuzzaman Khan. Front Endocrinol (Lausanne). 2019;10:822. PMC6883226, F5
Pathway figure: Probable mechanisms of action of IGFBP-2 in the CNS
